Cadmium
Carassius cuvieri, Comparative Toxicogenomics Database, MeSH D002104

Cadmium results in increased expression of mRNA:
- MT1 (PMID 17337234)
